Ift80, Prlhr, Npffr1, Nmur1,Drd2, Npy2r mouse PMID:26053317
GO-CAM causal activity model. Organism: Mus musculus.
Gene products: Drd2, Ift80, Nmur1, Npffr1, Npy2r, Prlhr

Activities:
1. activity of Prlhr [PMID 26053317]
   occurs in: cilium [PMID 26053317]

2. activity of Npffr1 [PMID 26053317]
   occurs in: cilium [PMID 26053317]

3. activity of Nmur1 [PMID 26053317]
   occurs in: cilium [PMID 26053317]

4. activity of Drd2 [PMID 26053317]
   occurs in: cilium [PMID 26053317]

5. activity of Prlhr [PMID 26053317]
   occurs in: brain ventricle [PMID 26053317]

6. activity of Ift80 [PMID 26053317]
   is causally upstream of or within multicellular organism growth [PMID 26053317]

7. activity of Npy2r [PMID 26053317]
   occurs in: cilium [PMID 26053317]